Malonuric acid (cpd11256) in ModelSEED biochemistry

formula C4H5N2O4, charge -1, mass 145.0; SMILES NC(=O)NC(=O)CC(=O)[O-]; InChIKey UCUUMUFWVSUBOL-UHFFFAOYSA-M

Synonyms: 1-carboxymalonamide; 3-(carbamoylamino)-3-oxopropanoate; 3-Oxo-3-ureidopropanoate; 3-oxo-3-ureidopropanoate; 3-oxo-3-ureidopropionic acid; N-malonylurea; ureidomalonate; ureidomalonic acid

KEGG C15607; MetaCyc CPD-7299; ChEBI 58775

Formed in:
- H2O + Malonylurea => Malonuric acid (rxn06105, EC 3.5.2.1)
Consumed in:
- H2O + Malonuric acid => H+ + Urea + Malonate (rxn07445, EC 3.5.1.95)
- H2O + Malonuric acid <=> NH3 + 1-carboxymalonamate (rxn58376)